Relations of Homo sapiens EIF4HP1 in Comparative Toxicogenomics Database, through Pathway Commons
This database curates links between chemicals and genes. Its gene-to-gene pairs are inferred by rule, often only because both genes are linked to the same chemical, so the cited papers may not show a direct effect.

EIF4HP1 has its expression controlled by NAT10 [PMID 35877022].
EIF4HP1 is affected by methylparaben [PMID 31745603].